Atpaf1, S100a1 mouse PMID:17438143
GO-CAM causal activity model. Organism: Mus musculus.

Activities:
1. protein binding, enabled by S100a1 [PMID 17438143]
   input: calcium ion [PMID 17438143]
2. protein binding, enabled by Atpaf1 [PMID 17438143]
   input: calcium ion [PMID 17438143]
3. activity of S100a1 [PMID 17438143]
   is causally upstream of or within step 4 (ATP metabolic process) [PMID 17438143]
4. ATP metabolic process
   occurs in: cardiac muscle cell [PMID 17438143]
5. ATP-dependent activity, enabled by Atpaf1 [PMID 17438143]
   input: S100a1 [PMID 17438143]
6. activity of S100a1 [PMID 17438143]
   is causally upstream of or within step 7 (regulation of catalytic activity) [PMID 17438143]
7. regulation of catalytic activity
   input: Atpaf1 [PMID 17438143]
8. activity of S100a1 [PMID 17438143]
   occurs in: mitochondrion [PMID 17438143]
9. activity of Atpaf1 [PMID 17438143]
   occurs in: mitochondrion [PMID 17438143]
Other statements:
- ATP metabolic process
- S100a1
- cardiac muscle cell
- molecular_function

Gene products: Atpaf1, S100a1